Reactions with no subsystem in Yarrowia lipolytica (part 4 of 6)
Subsystem of OptFlux repository model iNL895, a genome-scale metabolic model of Yarrowia lipolytica. It holds 1296 reactions and 631 genes.

611. IP6 pyrophosphorylation to 5PP-IP5
   2 H+ + myo-inositol hexakisphosphate + phosphate <=> 5-diphospho-1D-myo-inositol pentakisphosphate + H2O  (cytoplasm)
   Genes: YALI0F14025g

612. 5PP-IP5 pyrophosphorylation to 4,5-PP2-IP4
   5-diphospho-1D-myo-inositol pentakisphosphate + 2 H+ + phosphate <=> 4,5-bis(diphospho)-1D-myo-inositol tetrakisphosphate + H2O  (cytoplasm)
   Genes: YALI0B13464g

613. 4PP-IP5 pyrophosphorylation to 4,5-PP2-IP4
   4-diphospho-1D-myo-inositol pentakisphosphate + 2 H+ + phosphate <=> 4,5-bis(diphospho)-1D-myo-inositol tetrakisphosphate + H2O  (cytoplasm)
   Genes: YALI0F14025g

614. 5PP-IP5 pyrophosphorylation to 5,6-PP2-IP4
   5-diphospho-1D-myo-inositol pentakisphosphate + 2 H+ + phosphate <=> 5,6-bis(diphospho)-1D-myo-inositol tetrakisphosphate + H2O  (cytoplasm)
   Genes: YALI0B13464g

615. 6PP-IP5 pyrophosphorylation to 5,6-PP2-IP4
   6-diphospho-1D-myo-inositol pentakisphosphate + 2 H+ + phosphate <=> 5,6-bis(diphospho)-1D-myo-inositol tetrakisphosphate + H2O  (cytoplasm)
   Genes: YALI0F14025g

616. diphosphoinositol-1,3,4,6-tetrakisphosphate diphosphohydrolase
   5,6-bis(diphospho)-1D-myo-inositol tetrakisphosphate + 3 H2O => 6 H+ + myo-inositol 1,3,4,5,6-pentakisphosphate + 3 phosphate  (cytoplasm)
   Genes: YALI0A04675g

617. diphosphoinositol-1,3,4,6-tetrakisphosphate synthase
   ATP + 5 H+ + myo-inositol 1,3,4,5,6-pentakisphosphate + 2 phosphate => 5,6-bis(diphospho)-1D-myo-inositol tetrakisphosphate + ADP + 2 H2O  (cytoplasm)
   Genes: YALI0F14025g

618. 5'-nucleotidase (AMP)
   AMP + H2O => adenosine + phosphate  (cytoplasm)
   Evidence: PMID 18846089

619. 5'-nucleotidase (CMP)
   CMP + H2O => cytidine + phosphate  (cytoplasm)
   Genes: YALI0F26785g

620. cytidine deaminase
   cytidine + H+ + H2O => ammonium + uridine  (cytoplasm)
   Genes: YALI0D17072g

621. cytidine kinase (GTP)
   cytidine + GTP => CMP + GDP + H+  (cytoplasm)
   Genes: YALI0E31009g

622. 5'-nucleotidase (dCMP)
   dCMP + H2O => deoxycytidine + phosphate  (cytoplasm)
   Evidence: PMID 18846089

623. deoxycytidine deaminase
   deoxycytidine + H+ + H2O => 2'-deoxyuridine + ammonium  (cytoplasm)
   Genes: YALI0D17072g

624. 5-formethyltetrahydrofolate cyclo-ligase
   5-formyltetrahydrofolic acid + ATP => 5,10-methenyl-THF + ADP + phosphate  (cytoplasm)
   Genes: YALI0D01309g

625. 5-formyltetrahydrofolate:10-formyltetrahydrofolate isomerase
   5-formyltetrahydrofolic acid + ATP + H2O => 10-formyl-THF + ADP + H+ + phosphate  (cytoplasm)
   Evidence: PMID 18846089

626. acetyl-CoA acyltransferase (hexadecanoyl-CoA)
   3-oxooctadecanoyl-CoA + CoA => acetyl-CoA + palmitoyl-CoA  (peroxisome)
   Genes: YALI0E18568g

627. acyl-CoA oxidase (hexadecanoyl-CoA)
   oxygen + palmitoyl-CoA => hexadec-2-enoyl-CoA + hydrogen peroxide  (peroxisome)
   Genes: YALI0E32835g or YALI0E06567g or YALI0D24750g or YALI0C23859g or YALI0E27654g or YALI0F10857g

628. fatty-acid--CoA ligase (hexadecanoate)
   ATP + CoA + palmitate <=> AMP + pyrophosphate + palmitoyl-CoA  (peroxisome)
   Genes: YALI0D17864g

629. peroxisomal acyl-CoA thioesterase
   palmitoyl-CoA + H2O => CoA + H+ + palmitate  (peroxisome)
   Genes: YALI0F14729g

630. acetyl-CoA acyltransferase (tetradecanoyl-CoA)
   3-oxopalmitoyl-CoA + CoA => acetyl-CoA + myristoyl-CoA  (peroxisome)
   Genes: YALI0E18568g

631. acyl-CoA oxidase (tetradecanoyl-CoA)
   myristoyl-CoA + oxygen => hydrogen peroxide + trans-tetradec-2-enoyl-CoA  (peroxisome)
   Genes: YALI0E32835g or YALI0E06567g or YALI0D24750g or YALI0C23859g or YALI0E27654g or YALI0F10857g

632. fatty-acid--CoA ligase (tetradecanoate)
   ATP + CoA + myristate <=> AMP + pyrophosphate + myristoyl-CoA  (peroxisome)
   Genes: YALI0D17864g

633. peroxisomal acyl-CoA thioesterase
   myristoyl-CoA + H2O => CoA + H+ + myristate  (peroxisome)
   Genes: YALI0F14729g

634. acetyl-CoA C-acetyltransferase (dodecanoyl)
   3-oxotetradecanoyl-CoA + CoA => acetyl-CoA + lauroyl-CoA  (peroxisome)
   Genes: YALI0E18568g

635. acyl-CoA oxidase (dodecanoyl-CoA)
   lauroyl-CoA + oxygen => hydrogen peroxide + trans-dodec-2-enoyl-CoA  (peroxisome)
   Genes: YALI0E32835g or YALI0E06567g or YALI0D24750g or YALI0C23859g or YALI0E27654g or YALI0F10857g

636. fatty-acid--CoA ligase (dodecanoate)
   ATP + CoA + laurate <=> AMP + pyrophosphate + lauroyl-CoA  (peroxisome)
   Genes: YALI0D17864g

637. peroxisomal acyl-CoA thioesterase
   lauroyl-CoA + H2O => CoA + H+ + laurate  (peroxisome)
   Genes: YALI0F14729g

638. acetyl-CoA C-acetyltransferase (octanoyl-CoA)
   3-oxodecanoyl-CoA + CoA => acetyl-CoA + octanoyl-CoA  (peroxisome)
   Genes: YALI0E18568g

639. fatty acid oxidation (octanoyl-CoA)
   3 CoA + 3 NAD + octanoyl-CoA + 3 oxygen + 3 H2O => 4 acetyl-CoA + 3 H+ + 3 hydrogen peroxide + 3 NADH  (peroxisome)
   Genes: YALI0E15378g and YALI0E18568g and (YALI0E32835g or YALI0E06567g or YALI0D24750g or YALI0C23859g or YALI0E27654g or YALI0F10857g)

640. fatty-acid--CoA ligase (octanoate)
   ATP + CoA + octanoate <=> AMP + pyrophosphate + octanoyl-CoA  (peroxisome)
   Genes: YALI0D17864g

641. peroxisomal acyl-CoA thioesterase
   octanoyl-CoA + H2O => CoA + H+ + octanoate  (peroxisome)
   Genes: YALI0F14729g

642. acetyl-CoA C-acyltransferase (decanoyl-CoA)
   3-oxolauroyl-CoA + CoA => acetyl-CoA + decanoyl-CoA  (peroxisome)
   Genes: YALI0E18568g

643. acyl-CoA oxidase (decanoyl-CoA)
   decanoyl-CoA + oxygen => hydrogen peroxide + trans-dec-2-enoyl-CoA  (peroxisome)
   Genes: YALI0E32835g or YALI0E06567g or YALI0D24750g or YALI0C23859g or YALI0E27654g or YALI0F10857g

644. fatty-acid--CoA ligase (decanoate)
   ATP + CoA + decanoate <=> AMP + decanoyl-CoA + pyrophosphate  (peroxisome)
   Genes: YALI0D17864g

645. peroxisomal acyl-CoA thioesterase
   decanoyl-CoA + H2O => CoA + decanoate + H+  (peroxisome)
   Genes: YALI0F14729g

646. acetyl-CoA synthetase nuclear
   acetate + ATP + CoA <=> acetyl-CoA + AMP + pyrophosphate  (nucleus)
   Genes: YALI0F05962g

647. homocitrate synthase
   2-oxoglutarate + acetyl-CoA + H2O => CoA + H+ + homocitrate(3-)  (nucleus)
   Genes: YALI0F31075g

648. acyl-CoA:sterol acyltransferase
   episterol + oleoyl-CoA <=> CoA + episteryl oleate  (endoplasmic reticulum)
   Genes: YALI0F06578g

649. acyl-CoA:sterol acyltransferase
   fecosterol + oleoyl-CoA <=> CoA + fecosteryl oleate  (endoplasmic reticulum)
   Genes: YALI0F06578g

650. isa fecosterol ester
   fecosteryl oleate => fecosterol ester  (endoplasmic reticulum)

651. acyl-CoA:sterol acyltransferase
   lanosterol + oleoyl-CoA <=> CoA + lanosteryl oleate  (endoplasmic reticulum)
   Genes: YALI0F06578g

652. acyl-CoA:sterol acyltransferase
   oleoyl-CoA + zymosterol <=> CoA + zymosteryl oleate  (endoplasmic reticulum)
   Genes: YALI0F06578g

653. isa zymosterol ester
   zymosteryl oleate => zymosterol ester  (endoplasmic reticulum)

654. acyl-CoA:sterol acyltransferase
   episterol + palmitoleoyl-CoA <=> CoA + episteryl palmitoleate  (endoplasmic reticulum)
   Genes: YALI0F06578g

655. acyl-CoA:sterol acyltransferase
   fecosterol + palmitoleoyl-CoA <=> CoA + fecosteryl palmitoleate  (endoplasmic reticulum)
   Genes: YALI0F06578g

656. isa fecosterol ester
   fecosteryl palmitoleate => fecosterol ester  (endoplasmic reticulum)

657. acyl-CoA:sterol acyltransferase
   lanosterol + palmitoleoyl-CoA <=> CoA + lanosteryl palmitoleate  (endoplasmic reticulum)
   Genes: YALI0F06578g

658. acyl-CoA:sterol acyltransferase
   palmitoleoyl-CoA + zymosterol <=> CoA + zymosteryl palmitoleate  (endoplasmic reticulum)
   Genes: YALI0F06578g

659. isa zymosterol ester
   zymosteryl palmitoleate => zymosterol ester  (endoplasmic reticulum)

660. acyl-protein thioesterase
   YHR005C, myristoylated at G2, palmitoylated at C3 <=> YHR005C, myristoylated at G2  (cytoplasm)
   Genes: YALI0A18337g

661. adenosine monophosphate deaminase
   AMP + H+ + H2O => ammonium + IMP  (cytoplasm)
   Genes: YALI0E11495g

662. adenylate cyclase
   ATP => 3',5'-cyclic AMP + pyrophosphate  (cytoplasm)
   Genes: YALI0B18759g

663. 3',5'-cyclic-nucleotide phosphodiesterase
   3',5'-cyclic AMP + H2O => AMP + H+  (cytoplasm)
   Genes: YALI0E32527g or YALI0A08041g

664. adenylate kinase
   AMP + ATP <=> 2 ADP  (cytoplasm)
   Genes: YALI0B00704g

665. adenylate kinase
   AMP + ATP <=> 2 ADP  (mitochondrion)
   Genes: YALI0F26521g

666. adenylate kinase (GTP)
   AMP + GTP <=> ADP + GDP  (mitochondrion)
   Genes: YALI0F26521g

667. ADP-ribose 2,3-cyclic phosphodiesterase
   2',3'-cyclic AMP + H+ + H2O => adenosine 2'-phosphate  (cytoplasm)
   Genes: YALI0A20295g

668. alcohol dehydrogenase, reverse rxn (acetaldehyde -> ethanol)
   acetaldehyde + H+ + NADH => ethanol + NAD  (mitochondrion)
   Genes: YALI0D01738g or YALI0C06171g or YALI0E12463g or YALI0A15147g or YALI0F25003g or YALI0F08129g or YALI0B08404g or YALI0E19921g or YALI0F29623g

669. aldehyde dehydrogenase (2-methylbutanol, NAD)
   2-methylbutanal + H+ + NADH => 2-methylbutanol + NAD  (mitochondrion)
   Genes: YALI0D01738g or YALI0C06171g or YALI0E12463g or YALI0A15147g or YALI0F25003g or YALI0F08129g or YALI0B08404g or YALI0E19921g or YALI0F29623g

670. aldehyde dehydrogenase (2-phenylethanol, NAD)
   H+ + NADH + phenylacetaldehyde => 2-phenylethanol + NAD  (mitochondrion)
   Genes: YALI0D01738g or YALI0C06171g or YALI0E12463g or YALI0A15147g or YALI0F25003g or YALI0F08129g or YALI0B08404g or YALI0E19921g or YALI0F29623g

671. aldehyde dehydrogenase (acetylaldehyde, NAD)
   acetaldehyde + NAD + H2O => acetate + 2 H+ + NADH  (mitochondrion)
   Genes: YALI0C03025g or YALI0E00264g

672. aldehyde dehydrogenase (indole-3-acetaldehyde, NAD)
   indol-3-ylacetaldehyde + NAD + H2O => 2 H+ + indole-3-acetate + NADH  (mitochondrion)
   Genes: YALI0C03025g or YALI0E00264g

673. aldehyde dehydrogenase (isoamyl alcohol, NAD)
   3-methylbutanal + H+ + NADH => isoamylol + NAD  (mitochondrion)
   Genes: YALI0D01738g or YALI0C06171g or YALI0E12463g or YALI0A15147g or YALI0F25003g or YALI0F08129g or YALI0B08404g or YALI0E19921g or YALI0F29623g

674. aldehyde dehydrogenase (isobutyl alcohol, NAD)
   H+ + isobutyraldehyde + NADH => isobutanol + NAD  (mitochondrion)
   Genes: YALI0D01738g or YALI0C06171g or YALI0E12463g or YALI0A15147g or YALI0F25003g or YALI0F08129g or YALI0B08404g or YALI0E19921g or YALI0F29623g

675. aldehyde dehydrogenase (tryptophol, NAD)
   H+ + indol-3-ylacetaldehyde + NADH => NAD + tryptophol  (mitochondrion)
   Genes: YALI0D01738g or YALI0C06171g or YALI0E12463g or YALI0A15147g or YALI0F25003g or YALI0F08129g or YALI0B08404g or YALI0E19921g or YALI0F29623g

676. allantoinase, reaction
   allantoin + H2O <=> allantoate + H+  (cytoplasm)
   Genes: YALI0F23243g

677. alpha 1,2-mannosyltransferase
   beta-D-mannosyldiacetylchitobiosyldiphosphodolichol + GDP-alpha-D-mannose => alpha-D-mannosyl-beta-D-mannosyldiacetylchitobiosyldiphosphodolichol + GDP + H+  (Golgi)
   Genes: YALI0B01672g or YALI0A06589g

678. alpha,alpha-trehalase
   alpha,alpha-trehalose + H2O => 2 D-glucose  (vacuole)
   Genes: YALI0E07744g

679. alpha-1,2 glucosyltransferase
   D-glucose + glycan G10599 <=> glycan G00008  (endoplasmic reticulum)
   Genes: YALI0B17226g

680. alpha-1,3 mannosyltransferase
   dolichyl D-mannosyl phosphate + glycan G00006 <=> glycan G10595  (endoplasmic reticulum)
   Genes: YALI0E03190g

681. amidase
   4-guanidinobutanamide + H2O => 4-guanidinobutanoic acid + ammonium  (cytoplasm)
   Genes: YALI0F23441g

682. Aminobutyraldehyde dehydrogenase
   4-aminobutanal + NAD + H2O => gamma-aminobutyrate + 2 H+ + NADH  (mitochondrion)
   Genes: YALI0C03025g or YALI0E00264g

683. isa fatty acid
   gamma-aminobutyrate => fatty acid  (mitochondrion)

684. arabinose reductase
   H+ + L-arabinose + NADPH => L-arabinitol + NADP(+)  (cytoplasm)
   Genes: YALI0D07634g

685. arginyl-tRNA synthetase
   ATP + L-arginine + tRNA(Arg), mitchondrial => AMP + Arg-tRNA(Arg) + pyrophosphate  (mitochondrion)
   Genes: YALI0E17985g

686. protein production
   Arg-tRNA(Arg) => protein  (mitochondrion)

687. asparaginyl-tRNA synthetase, miotchondrial
   ATP + L-asparagine + tRNA(Asn), mitchondrial => AMP + Asn-tRNA(Asn) + pyrophosphate  (mitochondrion)
   Genes: YALI0E04939g

688. protein production
   Asn-tRNA(Asn) => protein  (mitochondrion)

689. aspartate kinase
   ATP + L-aspartate => 4-phospho-L-aspartate + ADP  (cytoplasm)
   Genes: YALI0D11704g

690. aspartate-semialdehyde dehydrogenase
   4-phospho-L-aspartate + H+ + NADPH => L-aspartate 4-semialdehyde + NADP(+) + phosphate  (cytoplasm)
   Genes: YALI0D13596g

691. homoserine dehydrogenase (NADH)
   H+ + L-aspartate 4-semialdehyde + NADH => L-homoserine + NAD  (cytoplasm)
   Genes: YALI0D01089g

692. homoserine kinase
   ATP + L-homoserine => ADP + H+ + O-phospho-L-homoserine  (cytoplasm)
   Genes: YALI0F13453g

693. threonine synthase
   O-phospho-L-homoserine + H2O => L-threonine + phosphate  (cytoplasm)
   Genes: YALI0F23221g

694. L-threonine deaminase
   L-threonine => 2-oxobutanoate + ammonium  (cytoplasm)
   Genes: YALI0E10307g

695. threonine aldolase
   L-threonine => acetaldehyde + L-glycine  (cytoplasm)
   Genes: YALI0A21417g

696. homoserine dehydrogenase (NADP)
   H+ + L-aspartate 4-semialdehyde + NADPH => L-homoserine + NADP(+)  (cytoplasm)
   Genes: YALI0D01089g

697. Aspartyl-tRNA synthetase
   ATP + L-aspartate + tRNA(Asp), mitchondrial => AMP + Asp-tRNA(Asp) + pyrophosphate  (mitochondrion)
   Genes: YALI0F26433g

698. protein production
   Asp-tRNA(Asp) => protein  (mitochondrion)

699. ATP adenylyltransferase
   ADP + ATP + H+ => P(1),P(4)-bis(5'-adenosyl) tetraphosphate + phosphate  (cytoplasm)
   Genes: YALI0F30349g

700. Ap4A hydrolase
   P(1),P(4)-bis(5'-adenosyl) tetraphosphate + H2O <=> 2 ADP + 2 H+  (cytoplasm)
   Genes: YALI0E32736g

701. ATP adenylyltransferase
   ADP + GTP + H+ => P1-(5'-adenosyl),P4-(5'-guanosyl) tetraphosphate + phosphate  (cytoplasm)
   Genes: YALI0F30349g

702. ATP adenylyltransferase
   GDP + GTP + H+ => P(1),P(4)-bis(5'-guanosyl) tetraphosphate + phosphate  (cytoplasm)
   Genes: YALI0F30349g

703. ATP diphosphohydrolase
   ATP + 2 H2O => AMP + 2 H+ + 2 phosphate  (cytoplasm)
   Genes: YALI0C19712g

704. bicarbonate formation
   CO2 + H2O <=> bicarbonate + H+  (mitochondrion)
   Evidence: PMID 19321003

705. bicarbonate formation
   CO2 + H2O <=> bicarbonate + H+  (nucleus)
   Evidence: PMID 19321003

706. bicarbonate formation
   CO2 + H2O <=> bicarbonate + H+  (peroxisome)

707. bicarbonate formation
   CO2 + H2O <=> bicarbonate + H+  (cytoplasm)
   Evidence: PMID 19321003

708. bicarbonate formation
   CO2 + H2O <=> bicarbonate + H+  (extracellular)

709. C-s24 sterol reductase
   ergosta-5,7,22,24(28)-tetraen-3beta-ol + H+ + NADPH => ergosterol + NADP(+)  (endoplasmic reticulum)
   Genes: YALI0D19206g

710. acyl-CoA:sterol acyltransferase
   ergosterol + oleoyl-CoA <=> CoA + ergosteryl oleate  (endoplasmic reticulum)
   Genes: YALI0F06578g

711. isa ergosterol ester
   ergosteryl oleate => ergosterol ester  (endoplasmic reticulum)

712. acyl-CoA:sterol acyltransferase
   ergosterol + palmitoleoyl-CoA <=> CoA + ergosteryl palmitoleate  (endoplasmic reticulum)
   Genes: YALI0F06578g

713. isa ergosterol ester
   ergosteryl palmitoleate => ergosterol ester  (endoplasmic reticulum)

714. glucose 6-phosphate dehydrogenase
   D-glucose 6-phosphate + NADP(+) => 6-O-phosphono-D-glucono-1,5-lactone + H+ + NADPH  (endoplasmic reticulum)
   Evidence: PMID 18846089

715. microsomal beta-keto-reductase
   3-oxoicosanoyl-CoA + H+ + NADPH <=> 3-hydroxyicosanoyl-CoA + NADP(+)  (endoplasmic reticulum)
   Genes: YALI0A06787g

716. microsomal beta-keto-reductase
   3-oxodocosanoyl-CoA + H+ + NADPH <=> 3-hydroxydocosanoyl-CoA + NADP(+)  (endoplasmic reticulum)
   Genes: YALI0A06787g

717. microsomal beta-keto-reductase
   3-oxotetracosanoyl-CoA + H+ + NADPH <=> 3-hydroxytetracosanoyl-CoA + NADP(+)  (endoplasmic reticulum)
   Genes: YALI0A06787g

718. microsomal beta-keto-reductase
   3-oxohexacosanoyl-CoA + H+ + NADPH <=> (S)-3-hydroxyhexacosanoyl-CoA + NADP(+)  (endoplasmic reticulum)
   Genes: YALI0A06787g

719. isa acyl-CoA
   (S)-3-hydroxyhexacosanoyl-CoA => acyl-CoA  (endoplasmic reticulum)

720. glycerol-3-phosphate/dihydroxyacetone phosphate acyltransferase
   acyl-CoA + dihydroxyacetone phosphate <=> acylglycerone phosphates + CoA  (endoplasmic reticulum)
   Genes: YALI0C00209g

721. glycerol-3-phosphate/dihydroxyacetone phosphate acyltransferase
   acyl-CoA + glycerol 3-phosphate <=> 1-acyl-sn-glycerol 3-phosphate + CoA + 2 H+  (endoplasmic reticulum)
   Genes: YALI0C00209g

722. 1-acyl-sn-gylcerol-3-phosphate acyltransferase
   1-acyl-sn-glycerol 3-phosphate + acyl-CoA <=> CoA + 4 H+ + phosphatidate  (endoplasmic reticulum)
   Genes: YALI0F19514g

723. CDP-diacylglycerol synthase
   CTP + H+ + phosphatidate <=> CDP-diacylglycerol + pyrophosphate  (endoplasmic reticulum)
   Genes: YALI0E14443g

724. phosphatidylserine synthase
   CDP-diacylglycerol + L-serine <=> CMP + 2 H+ + phosphatidyl-L-serine  (endoplasmic reticulum)
   Genes: YALI0D08514g

725. microsomal beta-keto-reductase
   3-oxopalmitoyl-CoA + H+ + NADPH <=> (S)-3-hydroxypalmitoyl-CoA + NADP(+)  (endoplasmic reticulum)
   Genes: YALI0A06787g

726. isa acyl-CoA
   (S)-3-hydroxypalmitoyl-CoA => acyl-CoA  (endoplasmic reticulum)

727. microsomal beta-keto-reductase
   3-oxooctadecanoyl-CoA + H+ + NADPH <=> 3-hydroxyoctadecanoyl-CoA + NADP(+)  (endoplasmic reticulum)
   Genes: YALI0A06787g

728. isa acyl-CoA
   3-hydroxyoctadecanoyl-CoA => acyl-CoA  (endoplasmic reticulum)

729. microsomal beta-keto-reductase
   3-oxotetradecanoyl-CoA + H+ + NADPH <=> (S)-3-hydroxytetradecanoyl-CoA + NADP(+)  (endoplasmic reticulum)
   Genes: YALI0A06787g

730. isa acyl-CoA
   (S)-3-hydroxytetradecanoyl-CoA => acyl-CoA  (endoplasmic reticulum)

731. 3-dehydrosphinganine reductase
   3-ketosphinganine + 2 H+ + NADPH <=> NADP(+) + sphinganine  (endoplasmic reticulum)
   Genes: YALI0B17688g

732. ceramide-1 hydroxylase (24C)
   H+ + ceramide-1 (C24) + NADPH + oxygen <=> ceramide-2 (C24) + NADP(+) + H2O  (endoplasmic reticulum)
   Genes: YALI0E17347g

733. dihydroceramidase
   ceramide-2 (C24) => phytosphingosine + lignoceric acid  (endoplasmic reticulum)
   Genes: YALI0D20262g

734. isa fatty acid
   lignoceric acid => fatty acid  (endoplasmic reticulum)

735. serine esterase
   2 fatty acid + H+ + sn-glycero-3-phosphocholine <=> phosphatidylcholine + 2 H2O  (endoplasmic reticulum)
   Genes: YALI0B11044g

736. dihydroceramidase
   sphinganine + lignoceric acid <=> ceramide-1 (C24)  (endoplasmic reticulum)
   Genes: YALI0D20262g

737. ceramide-1 synthase (24C)
   sphinganine + tetracosanoyl-CoA <=> CoA + H+ + ceramide-1 (C24)  (endoplasmic reticulum)
   Genes: YALI0F06424g

738. ceramide-1 hydroxylase (24C)
   H+ + ceramide-1 (C24) + NADPH + oxygen <=> ceramide-2' (C24) + NADP(+) + H2O  (endoplasmic reticulum)
   Genes: YALI0F12749g

739. IPS phospholipase C
   inositol-P-ceramide B' (C24) + H2O <=> 1D-myo-inositol 3-phosphate + ceramide-2' (C24)  (endoplasmic reticulum)
   Genes: YALI0D18458g

740. IPS phospholipase C
   inositol-P-ceramide A (C24) + H2O <=> 1D-myo-inositol 3-phosphate + ceramide-1 (C24)  (endoplasmic reticulum)
   Genes: YALI0D18458g

741. IPS phospholipase C
   inositol-P-ceramide A (C26) + H2O <=> 1D-myo-inositol 3-phosphate + ceramide-1 (C26)  (endoplasmic reticulum)
   Genes: YALI0D18458g

742. IPS phospholipase C
   inositol-P-ceramide B' (C26) + H2O <=> 1D-myo-inositol 3-phosphate + ceramide-2' (C26)  (endoplasmic reticulum)
   Genes: YALI0D18458g

743. IPS phospholipase C
   inositol-P-ceramide B (C24) + H2O <=> 1D-myo-inositol 3-phosphate + ceramide-2 (C24)  (endoplasmic reticulum)
   Genes: YALI0D18458g

744. IPS phospholipase C
   inositol-P-ceramide B (C26) + H2O <=> 1D-myo-inositol 3-phosphate + ceramide-2 (C26)  (endoplasmic reticulum)
   Genes: YALI0D18458g

745. IPS phospholipase C
   inositol-P-ceramide C (C24) + H2O <=> 1D-myo-inositol 3-phosphate + ceramide-3 (C24)  (endoplasmic reticulum)
   Genes: YALI0D18458g

746. IPS phospholipase C
   inositol-P-ceramide C (C26) + H2O <=> 1D-myo-inositol 3-phosphate + ceramide-3 (C26)  (endoplasmic reticulum)
   Genes: YALI0D18458g

747. IPS phospholipase C
   inositol-P-ceramide D (C24) + H2O <=> 1D-myo-inositol 3-phosphate + ceramide-4 (C24)  (endoplasmic reticulum)
   Genes: YALI0D18458g

748. IPS phospholipase C
   inositol-P-ceramide D (C26) + H2O <=> 1D-myo-inositol 3-phosphate + ceramide-4 (C26)  (endoplasmic reticulum)
   Genes: YALI0D18458g

749. ceramide-4 synthase (26C)
   H+ + ceramide-3 (C26) + NADPH + oxygen <=> ceramide-4 (C26) + NADP(+) + H2O  (endoplasmic reticulum)
   Genes: YALI0F12749g

750. ceramide-1 hydroxylase (26C)
   H+ + ceramide-1 (C26) + NADPH + oxygen <=> ceramide-2 (C26) + NADP(+) + H2O  (endoplasmic reticulum)
   Genes: YALI0E17347g

751. dihydroceramidase
   ceramide-2 (C26) => cerotic acid + phytosphingosine  (endoplasmic reticulum)
   Genes: YALI0D20262g

752. sphingolipid long chain base kinase (phytosphingosine)
   ATP + phytosphingosine => ADP + H+ + phytosphingosine 1-phosphate  (endoplasmic reticulum)
   Genes: YALI0B11154g

753. Phytosphingosine phosphate lyase
   phytosphingosine 1-phosphate => 2-hydroxyhexadecanal + O-phosphoethanolamine  (endoplasmic reticulum)
   Genes: YALI0E28237g

754. sphingoid base-phosphate phosphatase (phytosphingosine 1-phosphate)
   phytosphingosine 1-phosphate + H2O => phosphate + phytosphingosine  (endoplasmic reticulum)
   Genes: YALI0E21197g

755. phytosphingosine synthesis
   H+ + NADPH + oxygen + sphinganine <=> NADP(+) + phytosphingosine + H2O  (endoplasmic reticulum)
   Genes: YALI0E17347g

756. ceramide-1 hydroxylase (26C)
   H+ + ceramide-1 (C26) + NADPH + oxygen <=> ceramide-2' (C26) + NADP(+) + H2O  (endoplasmic reticulum)
   Genes: YALI0F12749g

757. IPS phospholipase C
   mannosylinositol phosphorylceramide B' (C26) + H2O <=> mannose-1D-myo-inositol 1-phosphate + ceramide-2' (C26)  (endoplasmic reticulum)
   Genes: YALI0D18458g

758. IPS phospholipase C
   inositol phosphomannosylinositol phosphoceramide B' (C26) + H2O <=> mannose-(1D-myo-inositol 1-phosphate)2 + ceramide-2' (C26)  (endoplasmic reticulum)
   Genes: YALI0D18458g

759. IPS phospholipase C
   inositol phosphomannosylinositol phosphoceramide A (C24) + H2O <=> mannose-(1D-myo-inositol 1-phosphate)2 + ceramide-1 (C24)  (endoplasmic reticulum)
   Genes: YALI0D18458g

760. IPS phospholipase C
   mannosylinositol phosphorylceramide A (C24) + H2O <=> mannose-1D-myo-inositol 1-phosphate + ceramide-1 (C24)  (endoplasmic reticulum)
   Genes: YALI0D18458g

761. IPS phospholipase C
   mannosylinositol phosphorylceramide A (C26) + H2O <=> mannose-1D-myo-inositol 1-phosphate + ceramide-1 (C26)  (endoplasmic reticulum)
   Genes: YALI0D18458g

762. dihydroceramidase
   sphinganine + cerotic acid <=> ceramide-1 (C26)  (endoplasmic reticulum)
   Genes: YALI0D20262g

763. IPS phospholipase C
   inositol phosphomannosylinositol phosphoceramide A (C26) + H2O <=> mannose-(1D-myo-inositol 1-phosphate)2 + ceramide-1 (C26)  (endoplasmic reticulum)
   Genes: YALI0D18458g

764. IPS phospholipase C
   inositol phosphomannosylinositol phosphoceramide B' (C24) + H2O <=> mannose-(1D-myo-inositol 1-phosphate)2 + ceramide-2' (C24)  (endoplasmic reticulum)
   Genes: YALI0D18458g

765. IPS phospholipase C
   mannosylinositol phosphorylceramide B' (C24) + H2O <=> mannose-1D-myo-inositol 1-phosphate + ceramide-2' (C24)  (endoplasmic reticulum)
   Genes: YALI0D18458g

766. IPS phospholipase C
   mannosylinositol phosphorylceramide B (C24) + H2O <=> mannose-1D-myo-inositol 1-phosphate + ceramide-2 (C24)  (endoplasmic reticulum)
   Genes: YALI0D18458g

767. ceramide-3 synthase (24C)
   H+ + ceramide-2 (C24) + NADPH + oxygen <=> ceramide-3 (C24) + NADP(+) + H2O  (endoplasmic reticulum)
   Genes: YALI0F12749g

768. ceramide-4 synthase (24C)
   H+ + ceramide-3 (C24) + NADPH + oxygen <=> ceramide-4 (C24) + NADP(+) + H2O  (endoplasmic reticulum)
   Genes: YALI0F12749g

769. ceramide-3 synthase (26C)
   H+ + ceramide-2 (C26) + NADPH + oxygen <=> ceramide-3 (C26) + NADP(+) + H2O  (endoplasmic reticulum)
   Genes: YALI0F12749g

770. IPS phospholipase C
   mannosylinositol phosphorylceramide C (C26) + H2O <=> mannose-1D-myo-inositol 1-phosphate + ceramide-3 (C26)  (endoplasmic reticulum)
   Genes: YALI0D18458g

771. IPS phospholipase C
   inositol phosphomannosylinositol phosphoceramide C (C26) + H2O <=> mannose-(1D-myo-inositol 1-phosphate)2 + ceramide-3 (C26)  (endoplasmic reticulum)
   Genes: YALI0D18458g

772. IPS phospholipase C
   inositol phosphomannosylinositol phosphoceramide B (C24) + H2O <=> mannose-(1D-myo-inositol 1-phosphate)2 + ceramide-2 (C24)  (endoplasmic reticulum)
   Genes: YALI0D18458g

773. IPS phospholipase C
   inositol phosphomannosylinositol phosphoceramide B (C26) + H2O <=> mannose-(1D-myo-inositol 1-phosphate)2 + ceramide-2 (C26)  (endoplasmic reticulum)
   Genes: YALI0D18458g

774. IPS phospholipase C
   mannosylinositol phosphorylceramide B (C26) + H2O <=> mannose-1D-myo-inositol 1-phosphate + ceramide-2 (C26)  (endoplasmic reticulum)
   Genes: YALI0D18458g

775. IPS phospholipase C
   mannosylinositol phosphorylceramide C (C24) + H2O <=> mannose-1D-myo-inositol 1-phosphate + ceramide-3 (C24)  (endoplasmic reticulum)
   Genes: YALI0D18458g

776. IPS phospholipase C
   inositol phosphomannosylinositol phosphoceramide C (C24) + H2O <=> mannose-(1D-myo-inositol 1-phosphate)2 + ceramide-3 (C24)  (endoplasmic reticulum)
   Genes: YALI0D18458g

777. IPS phospholipase C
   inositol phosphomannosylinositol phosphoceramide D (C24) + H2O <=> mannose-(1D-myo-inositol 1-phosphate)2 + ceramide-4 (C24)  (endoplasmic reticulum)
   Genes: YALI0D18458g

778. IPS phospholipase C
   mannosylinositol phosphorylceramide D (C24) + H2O <=> mannose-1D-myo-inositol 1-phosphate + ceramide-4 (C24)  (endoplasmic reticulum)
   Genes: YALI0D18458g

779. IPS phospholipase C
   mannosylinositol phosphorylceramide D (C26) + H2O <=> mannose-1D-myo-inositol 1-phosphate + ceramide-4 (C26)  (endoplasmic reticulum)
   Genes: YALI0D18458g

780. IPS phospholipase C
   inositol phosphomannosylinositol phosphoceramide D (C26) + H2O <=> mannose-(1D-myo-inositol 1-phosphate)2 + ceramide-4 (C26)  (endoplasmic reticulum)
   Genes: YALI0D18458g

781. phytoceramidase
   phytosphingosine + lignoceric acid => ceramide-2 (C24)  (endoplasmic reticulum)
   Genes: YALI0D20262g

782. phytoceramidase
   phytosphingosine + cerotic acid => ceramide-2 (C26)  (endoplasmic reticulum)
   Genes: YALI0D20262g

783. sphingolipid long chain base kinase (sphinganine)
   ATP + sphinganine => ADP + H+ + sphinganine 1-phosphate  (endoplasmic reticulum)
   Genes: YALI0B11154g

784. sphinganine phosphate lyase
   sphinganine 1-phosphate => hexadecanal + O-phosphoethanolamine  (endoplasmic reticulum)
   Genes: YALI0E28237g

785. isa fatty acid
   hexadecanal => fatty acid  (endoplasmic reticulum)

786. sphingoid base-phosphate phosphatase (sphinganine 1-phosphatase)
   sphinganine 1-phosphate + H2O => phosphate + sphinganine  (endoplasmic reticulum)
   Genes: YALI0E21197g

787. catalase
   2 hydrogen peroxide => oxygen + 2 H2O  (cytoplasm)
   Genes: YALI0E34749g or YALI0E34265g

788. catalase
   2 hydrogen peroxide => oxygen + 2 H2O  (peroxisome)
   Genes: YALI0F30987g

789. CDP-diacylglycerol synthase
   CTP + H+ + phosphatidate <=> CDP-diacylglycerol + pyrophosphate  (mitochondrion)
   Genes: YALI0E14443g

790. cardiolipin synthase
   CDP-diacylglycerol + phosphatidylglycerol => cardiolipin + CMP  (mitochondrion)
   Genes: YALI0F23837g

791. phosphatidylglycerolphosphate synthase
   3-(3-sn-phosphatidyl)-sn-glycerol 1-phosphate + CMP <=> CDP-diacylglycerol + glycerol 3-phosphate  (mitochondrion)
   Genes: YALI0E14102g

792. phosphatidylinositol synthase
   CDP-diacylglycerol + myo-inositol => 1-phosphatidyl-1D-myo-inositol + CMP + 2 H+  (mitochondrion)
   Genes: YALI0F20328g

793. phosphatidylinositol phosphate phosphatase
   1-phosphatidyl-1D-myo-inositol 3-phosphate + H2O <=> 1-phosphatidyl-1D-myo-inositol + 2 H+ + phosphate  (mitochondrion)
   Genes: YALI0D05995g

794. phosphatidylinositol phosphate phosphatase
   1-phosphatidyl-1D-myo-inositol 4-phosphate + H2O <=> 1-phosphatidyl-1D-myo-inositol + 2 H+ + phosphate  (mitochondrion)
   Genes: YALI0D05995g

795. phosphatidylserine synthase
   CDP-diacylglycerol + L-serine <=> CMP + 2 H+ + phosphatidyl-L-serine  (mitochondrion)
   Genes: YALI0D08514g

796. phosphatidylserine decarboxylase
   phosphatidyl-L-serine => CO2 + phosphatidylethanolamine  (mitochondrion)
   Genes: YALI0D21604g

797. phosphatidylethanolamine methyltransferase
   phosphatidylethanolamine + S-adenosyl-L-methionine => H+ + phosphatidyl-N-methylethanolamine + S-adenosyl-L-homocysteine  (mitochondrion)
   Genes: YALI0E12441g

798. phospholipid methyltransferase
   phosphatidyl-N-methylethanolamine + S-adenosyl-L-methionine => H+ + phosphatidyl-N,N-dimethylethanolamine + S-adenosyl-L-homocysteine  (mitochondrion)
   Genes: YALI0E12441g

799. phospholipid methyltransferase
   phosphatidyl-N,N-dimethylethanolamine + S-adenosyl-L-methionine => phosphatidylcholine + S-adenosyl-L-homocysteine  (mitochondrion)
   Genes: YALI0E12441g

800. glycerol-3-phosphate dehydrogenase (fad)
   FAD + glycerol 3-phosphate => FADH2 + dihydroxyacetone phosphate  (mitochondrion)
   Genes: YALI0B13970g

801. glycerol-3-phosphate dehydrogenase (NAD)
   dihydroxyacetone phosphate + H+ + NADH => NAD + glycerol 3-phosphate  (mitochondrion)
   Genes: YALI0B02948g

802. phosphatidyl glycerol phospholipase C
   phosphatidylglycerol + H2O <=> diglyceride + glycerol 3-phosphate  (mitochondrion)
   Genes: YALI0F08217g

803. cholinephosphotransferase
   1,2-dioleoylglycerol + CDP-choline <=> 1,2-dioleoyl-sn-glycero-3-phosphocholine + CMP  (endoplasmic reticulum)
   Genes: YALI0C10989g

804. isa phosphatidylcholine
   1,2-dioleoyl-sn-glycero-3-phosphocholine => phosphatidylcholine  (endoplasmic reticulum)

805. cis-prenyltransferase step 01
   farnesyl diphosphate + isopentenyl diphosphate <=> pyrophosphate + geranylgeranyl diphosphate  (lipid particle)
   Genes: YALI0D17556g or YALI0C18799g

806. cis-prenyltransferase step 02
   geranylgeranyl diphosphate + isopentenyl diphosphate <=> pyrophosphate + 3 H+ + pentaprenyl diphosphate  (lipid particle)
   Genes: YALI0D17556g or YALI0C18799g

807. cis-prenyltransferase step 03
   isopentenyl diphosphate + pentaprenyl diphosphate <=> pyrophosphate + hexaprenyl diphosphate  (lipid particle)
   Genes: YALI0D17556g or YALI0C18799g

808. cis-prenyltransferase step 04
   3 H+ + hexaprenyl diphosphate + isopentenyl diphosphate <=> pyrophosphate + heptaprenyl diphosphate  (lipid particle)
   Genes: YALI0D17556g or YALI0C18799g

809. cis-prenyltransferase step 05
   heptaprenyl diphosphate + isopentenyl diphosphate <=> pyrophosphate + octaprenyl diphosphate  (lipid particle)
   Genes: YALI0D17556g or YALI0C18799g

810. cis-prenyltransferase step 06
   isopentenyl diphosphate + octaprenyl diphosphate <=> pyrophosphate + nonaprenyl diphosphate  (lipid particle)
   Genes: YALI0D17556g or YALI0C18799g

811. cis-prenyltransferase step 07
   isopentenyl diphosphate + nonaprenyl diphosphate <=> decaprenyl diphosphate + pyrophosphate  (lipid particle)
   Genes: YALI0D17556g or YALI0C18799g

812. cis-prenyltransferase step 08
   decaprenyl diphosphate + isopentenyl diphosphate <=> pyrophosphate + undecaprenyl diphosphate  (lipid particle)
   Genes: YALI0D17556g or YALI0C18799g

813. cis-prenyltransferase step 09
   isopentenyl diphosphate + undecaprenyl diphosphate <=> pyrophosphate + dodecaprenyl diphosphate  (lipid particle)
   Genes: YALI0D17556g or YALI0C18799g

814. cis-prenyltransferase step 10
   dodecaprenyl diphosphate + isopentenyl diphosphate <=> pyrophosphate + tridecaprenyl diphosphate  (lipid particle)
   Genes: YALI0D17556g or YALI0C18799g

815. cis-prenyltransferase step 11
   isopentenyl diphosphate + tridecaprenyl diphosphate <=> pyrophosphate + tetradecaprenyl diphosphate  (lipid particle)
   Genes: YALI0D17556g or YALI0C18799g

816. cis-prenyltransferase step 12
   isopentenyl diphosphate + tetradecaprenyl diphosphate <=> pyrophosphate + pentadecaprenyl diphosphate  (lipid particle)
   Genes: YALI0D17556g or YALI0C18799g

817. cis-prenyltransferase step 13
   isopentenyl diphosphate + pentadecaprenyl diphosphate <=> pyrophosphate + hexadecaprenyl diphosphate  (lipid particle)
   Genes: YALI0D17556g or YALI0C18799g

818. cis-prenyltransferase step 14
   hexadecaprenyl diphosphate + isopentenyl diphosphate <=> pyrophosphate + heptadecaprenyl diphosphate  (lipid particle)
   Genes: YALI0D17556g or YALI0C18799g

819. cis-prenyltransferase step 15
   heptadecaprenyl diphosphate + isopentenyl diphosphate <=> pyrophosphate + octadecaprenyl diphosphate  (lipid particle)
   Genes: YALI0D17556g or YALI0C18799g